MetaCyc pathway: tridecaprenyl diphosphate biosynthesis

1 reaction in ModelSEED biochemistry, ordered through shared intermediates.

1. rxn25521 | Trans-dodecaprenyltranstransferase | 10 Isopentenyldiphosphate + Farnesyldiphosphate => 10 PPi + all-trans-tridecaprenyl diphosphate | EC 2.5.1.-

Classes: Polyprenyl Biosynthesis; Menaquinol Biosynthesis; Quinol and Quinone Biosynthesis; Cofactor, Prosthetic Group, Electron Carrier, and Vitamin Biosynthesis

Contained in: superpathway of menaquinol-13 biosynthesis